Carbamoyl phosphate and its substitutes for the uracil synthesis in origins of life scenarios
Carbamoyl phosphate and its substitutes for the uracil synthesis in origins of life scenarios. Louis M. P. Ter-Ovanessian, et al. Sci Rep. 2021;11:19356. PMC8481487, F1

Current in vivo pyrimidine biosynthesis along the orotate pathway. Catalysing enzymes are indicated in boxes.
